N-acetylneuraminate and N-acetylmannosamine degradation I

Organism: Escherichia coli K-12 MG1655
Source: EcoCyc 27.1

Identifier: PWY0-1324
Synonyms: N-acetylneuraminate and N-acetylmannosamine degradation
Pathway class: N-Acetylneuraminate and N-Acetylmannosamine Degradation
Part of: superpathway of N-acetylglucosamine, N-acetylmannosamine and N-acetylneuraminate degradation
Linked pathways: N-acetyl-D-mannosamine 6-phosphate -> N-acetyl-D-mannosamine [out] + PTSH-PHOSPHORYLATED [in] => N-acetyl-D-mannosamine 6-phosphate [in] + PTSH-MONOMER [in]; N-acetyl-β-neuraminate -> N-acetylneuraminate:H+ symporter; N-acetyl-D-glucosamine-6-phosphate -> N-acetylglucosamine degradation I; N-acetylneuraminate -> N-acetylneuraminate:H+ symporter
Evidence: experimental
References: PMID 9864311

Summary:
Sialic acids are nine-carbon keto sugars that mediate a variety of cell-cell and cell-molecule interactions in eukaryotes and can be utilized by pathogens to evade the host immune response. Other bacteria, including E. coli K-12, can utilize N-acetylneuraminate, the most common form of sialic acid, as a sole source of carbon [PMID 3902799, 9864311]. 

Production of the enzymes involved in N-acetylneuraminate degradation is induced by growth on sialic acid as the sole source of carbon, which is due to transcriptional regulation by the repressor NanR [PMID 12897000]. N-acetylmannosamine is only metabolized slowly by E. coli K-12, which may be due to low expression of an N-acetylmannosamine transporter and the probable N-acetylmannosamine-6-phosphate 2-epimerase in the absence of the inducer [PMID 9864311]. 

Reviews: [PMID 15007099]; C. Mayer and W. Boos, Hexose/Pentose and Hexitol/Pentitol Metabolism, EcoSal Module 3.4.1

Reaction steps:
1. N-acetyl-β-neuraminate <=> aceneuramate (RXN0-7389)
   enzyme: N-acetylneuraminate anomerase, encoded by nanQ (b3221); cofactors: Zn2+; evidence: experimental, PMID 33895133
2. aceneuramate => N-acetyl-D-mannosamine + pyruvate (EC 4.1.3.3; RXN0-7390)
   enzyme: N-acetylneuraminate lyase, encoded by nanA (b3225); inhibited by pyruvate (competitive), 4-oxo-N-acetylneuraminate (competitive), DL-glyceraldehyde (competitive), Fe2+, p-chloromercuribenzoate, diethylpyrocarbonate, dihydroxyacetone (competitive), hydroxypyruvate (irreversible), Cu2+, N-bromosuccinimide; evidence: experimental, PMID 3902799, 3522555, 6389524, 1646603, 1458058, 9047371, 20826162, 33895133. Note: Purification of the enzyme reported in [PMID 6389524] was from E. coli strain AKU 0007.  The equilibrium constant is 79 mM, favoring the direction of NeuNAc cleavage, and is dependent on the initial substrate concentration. The cleavage reaction is favored under lower substrate concentrations [PMID 6389524].
3. N-acetyl-D-mannosamine + ATP => H+ + N-acetyl-D-mannosamine 6-phosphate + ADP (EC 2.7.1.60; NANK-RXN)
   enzyme: N-acetylmannosamine kinase, encoded by nanK (b3222); Km D-mannose 84000 µM, D-glucose 18000 µM, N-acetyl-D-mannosamine 310 µM, N-acetyl-D-mannosamine 360 µM, ATP 260 µM, D-glucose 20000 µM, ATP 510 µM; kcat D-mannose 25 /s, D-glucose 9.1 /s, N-acetyl-D-mannosamine 83 /s, N-acetyl-D-mannosamine 56 /s, D-glucose 22 /s; evidence: experimental, PMID 15157072, 17979299. Note: The enzyme from Salmonella typhimurium has been purified and characterized [PMID 4889177].   Cloning and overexpression of nanK from E. coli K1 also yielded active enzyme [PMID 14617154].
4. N-acetyl-D-mannosamine 6-phosphate <=> N-acetyl-D-glucosamine-6-phosphate (EC 5.1.3.9; NANE-RXN)
   enzyme: N-acetylmannosamine-6-phosphate 2-epimerase, encoded by nanE (b3223); evidence: computational, experimental, PMID 9864311, 14617154. Note: NanE purified from E. coli K1 shows N-acetylmannosamine-6-phosphate epimerase activity in vitro [PMID 14617154]. Because the amino acid sequence of NanE from many E. coli strains, including pathogenic isolates, is 100% identical to that of the E. coli K-12 NanE, it is given an experimental evidence code here.

Genes (5): nanQ, nanA, nanK, nanE, nanM
